Type: protein
Organism: Homo sapiens

Targets:
[this protein] up-regulates Synaptic_vesicle_exocytosis (phenotype) (indirect). PMID 17331077
[this protein] is a component of SNARE_complex (complex). PMID 30267828

Regulator: VAMP2
Identifier: P63027
Protein name: Vesicle-associated membrane protein 2